Type: protein
Organism: Homo sapiens

Targets:
1. [this protein] up-regulates the activity of GNA12 by binding. PMID 31160049
2. [this protein] up-regulates the activity of GNA14 by binding. PMID 31160049
3. [this protein] up-regulates the activity of GNA15 by binding. PMID 31160049
4. [this protein] up-regulates the activity of GNAI1 by binding. PMID 31160049
5. [this protein] up-regulates the activity of GNAI3 by binding. PMID 31160049
6. [this protein] up-regulates the activity of GNAL by binding. PMID 31160049
7. [this protein] up-regulates the activity of GNAQ by binding. PMID 31160049
8. [this protein] up-regulates the activity of GNAS by binding. PMID 31160049

Regulator: MCHR2
Identifier: Q969V1
Protein name: Melanin-concentrating hormone receptor 2